Organism: Escherichia coli K-12 MG1655
General function: translation
Specific function: In the E.coli 70S ribosome in the initiation state (PubMed:12809609) it has been modeled to contact the 23S rRNA of the 50S subunit forming part of bridge B1a; this bridge is broken in the model with bound EF-G. The 23S rRNA contact site in bridge B1a is modeled to differ in different ribosomal states (PubMed:12859903), contacting alternately S13 or S19. In the 3.5 angstroms resolved ribosome structures (PubMed:16272117) the contacts between L5, S13 and S19 bridge B1b are different, confirming the dynamic nature of this interaction. Bridge B1a is not visible in the crystallized ribosomes due to 23S rRNA disorder.Protein S19 forms a complex with S13 that binds strongly to the 16S ribosomal RNA. Contacts the A site tRNA.

Gene Ontology:
Function: cytosolic small ribosomal subunit; poly(A) RNA binding; ribosomal small subunit assembly; rRNA binding; structural constituent of ribosome; translation; tRNA binding

Protein: 30S ribosomal protein S19 (rpsS, b3316, UniProt P0A7U3)